2,7,4'-trihydroxyisoflavanone 4'-O-methyltransferase
EC 2.1.1.212
Class: Transferases > Transferring one-carbon groups > Methyltransferases
Systematic name: S-adenosyl-L-methionine:2,4',7-trihydroxyisoflavanone 4'-O-methyltransferase
Also called: SAM:2,7,4'-trihydroxyisoflavanone 4'-O-methyltransferase; HI4'OMT; HMM1; MtIOMT5; S-adenosyl-L-methionine:2,7,4'-trihydroxyisoflavanone 4'-O-methyltransferase

[Reaction]
* S-adenosyl-L-methionine + 2,4',7-trihydroxyisoflavanone = S-adenosyl-L-homocysteine + 2,7-dihydroxy-4'-methoxyisoflavanone

[Reactions in KEGG]
* S-Adenosyl-L-methionine + 2,7,4'-Trihydroxyisoflavanone <=> S-Adenosyl-L-homocysteine + 2,7-Dihydroxy-4'-methoxyisoflavanone (R07722)
* S-Adenosyl-L-methionine + Genistein <=> S-Adenosyl-L-homocysteine + Biochanin A (R02931)
* Daidzein + S-Adenosyl-L-methionine <=> Formononetin + S-Adenosyl-L-homocysteine (R06564)

[Substrates]
* S-adenosyl-L-methionine; 2,4',7-trihydroxyisoflavanone

[Products]
* S-adenosyl-L-homocysteine; 2,7-dihydroxy-4'-methoxyisoflavanone

[Pathways]
* Isoflavonoid biosynthesis (map00943)

[Comment]
* Specifically methylates 2,4',7-trihydroxyisoflavanone on the 4'-position. No activity with isoflavones [2]. The enzyme is involved in formononetin biosynthesis in legumes [1]. The protein from pea (Pisum sativum) also methylates (+)-6a-hydroxymaackiain at the 3-position (cf. EC 2.1.1.270, (+)-6a-hydroxymaackiain 3-O-methyltransferase) [4].

[Orthologs]
* 2,7,4'-trihydroxyisoflavanone 4'-O-methyltransferase / isoflavone 4'-O-methyltransferase (HI4OMT, K13259)

[History]
* EC 2.1.1.212 created 2011

[References]
* Akashi T et al. cDNA cloning and biochemical characterization of S-adenosyl-L-methionine: 2,7,4'-trihydroxyisoflavanone 4'-O-methyltransferase, a critical enzyme of the legume isoflavonoid phytoalexin pathway. Plant Cell Physiol 44:103-12 (2003) PMID:12610212
* Deavours BE et al. Functional analysis of members of the isoflavone and isoflavanone O-methyltransferase enzyme families from the model legume Medicago truncatula. Plant Mol Biol 62:715-33 (2006) PMID:17001495
* Liu CJ et al. Structural basis for dual functionality of isoflavonoid O-methyltransferases in the evolution of plant defense responses. Plant Cell 18:3656-69 (2006) PMID:17172354
* Akashi T et al. Catalytic specificity of pea O-methyltransferases suggests gene duplication for (+)-pisatin biosynthesis. Phytochemistry 67:2525-30 (2006) PMID:17067644
